Hyperglycemia-Induced Tau Cleavage In Vitro And In Vivo: A Possible Link Between Diabetes And Alzheimer’s Disease
Hyperglycemia-Induced Tau Cleavage In Vitro And In Vivo: A Possible Link Between Diabetes And Alzheimer’s Disease. Bhumsoo Kim, et al. J Alzheimers Dis. ;34(3):727-739. PMC5545747, Fig 9

Hyperglycemia, possibly along with IR (diabetes pathology) may initiate the apoptotic pathway, including caspase activation, and tau cleavage. This process may prime neurons to be more susceptible to Aβ insults (AD pathology). The combined effects of glucose and Aβ further facilitate the apoptotic pathway, generating toxic tau cleavage fragments which can augment the process by a positive feedback mechanism.
